Valine, leucine and isoleucine degradation in Lactococcus lactis
Subsystem of Koduru2022 - Lactococcus lactis subsp. cremoris MG1363 (BioModels MODEL2210190011), a genome-scale metabolic model of Lactococcus lactis. It holds 12 reactions and 11 genes.

- S 3 Methyl 2 oxopentanoate + H -> 2_Methylbutanal + CO2 in the cytosol. 3 methyl 2 oxopentanoate decarboxylase (EC 4.1.1.72), encoded by COBRAProtein4 [LLMG_RS06485].
- 3 Methyl 2 oxobutanoate + H -> CO2 + Isobutyraldehyde in the cytosol. (3S)-3-methyl-2-oxobutanoate carboxy-lyase (EC 4.1.1.72), encoded by COBRAProtein4 [LLMG_RS06485].
- Isobutyric acid + NAD+ <-> H + Isobutyraldehyde + Nicotinamide adenine dinucleotide reduced in the cytosol. alcohol dehydrogenase (Isobutanol) (EC 1.1.1.1), encoded by COBRAProtein71 [LLMG_RS04865] or COBRAProtein7 [LLMG_RS12215].
- 3 Hydroxy 2 methylpropanoate + NAD+ -> 2 Methyl 3 oxopropanoate + H + Nicotinamide adenine dinucleotide reduced in the cytosol. 3 hydroxyisobutyrate dehydrogenase (EC 1.1.1.31), encoded by COBRAProtein305 [LLMG_RS12530].
- (R)-2-Methylmalate -> 2-methylmaleate + H2O in the cytosol. (R)-2-Methylmalate hydro-lyase (2-methylmaleate-forming) (EC 4.2.1.35), encoded by COBRAProtein328 [LLMG_RS06500] and COBRAProtein329 [LLMG_RS06510].
- 2-methylmaleate + H2O <-> D-erythro-3-Methylmalate in the cytosol. (R)-2-Methylmalate hydro-lyase (2-methylmaleate-forming) (EC 4.2.1.35), encoded by COBRAProtein328 [LLMG_RS06500] and COBRAProtein329 [LLMG_RS06510].
- 3 Carboxy 2 hydroxy 4 methylpentanoate <-> 2_Isopropylmaleate + H2O in the cytosol. 3 isopropylmalate dehydratase (EC 4.2.1.33), encoded by COBRAProtein328 [LLMG_RS06500] and COBRAProtein329 [LLMG_RS06510].
- 4 Methyl 2 oxopentanoate + Coenzyme_A + NAD+ -> CO2 + Isovaleryl_CoA + Nicotinamide adenine dinucleotide reduced in the cytosol. 2 oxoisovalerate dehydrogenase acylating 4 methyl 2 oxopentaoate (EC 1.2.1.25), encoded by COBRAProtein402 [LLMG_RS00400] and COBRAProtein399 [LLMG_RS00405] and COBRAProtein401 [LLMG_RS00395] and COBRAProtein400 [LLMG_RS00390].
- 3 Methyl 2 oxobutanoate + Coenzyme_A + NAD+ -> CO2 + Isobutyryl_CoA + Nicotinamide adenine dinucleotide reduced in the cytosol. 2 oxoisovalerate dehydrogenase acylating 3 methyl 2 oxobutanoate (EC 1.2.1.25), encoded by COBRAProtein402 [LLMG_RS00400] and COBRAProtein399 [LLMG_RS00405] and COBRAProtein401 [LLMG_RS00395] and COBRAProtein400 [LLMG_RS00390].
- S 3 Methyl 2 oxopentanoate + Coenzyme_A + NAD+ -> 2 Methylbutanoyl CoA + CO2 + Nicotinamide adenine dinucleotide reduced in the cytosol. 2 oxoisovalerate dehydrogenase acylating 3 methyl 2 oxopentanoate (EC 1.2.1.25), encoded by COBRAProtein402 [LLMG_RS00400] and COBRAProtein399 [LLMG_RS00405] and COBRAProtein401 [LLMG_RS00395] and COBRAProtein400 [LLMG_RS00390].
- 3-Hydroxyisobutyrate + NAD+ -> H + (S)-Methylmalonate semialdehyde + Nicotinamide adenine dinucleotide reduced in the cytosol. 3-hydroxyisobutyrate dehydrogenase (EC 1.1.1.31), encoded by COBRAProtein305 [LLMG_RS12530].
- 4_Aminobutanoate + 2_Oxoglutarate -> L_Glutamate + Succinic semialdehyde in the cytosol. 4-aminobutyrate transaminase (EC 2.6.1.19), encoded by COBRAProtein62 [LLMG_RS00370].